SynGO synapse annotation of Prkce
GO-CAM causal activity model. Organism: Rattus norvegicus.
Rationale: Using an inhibitory peptide (eV1-2) that is reportedly specific for PKC epsilon, it is shown that PKC epsilon regulates acetylcholine release at the NMJ. eV1-2 displays a dose-dependent reduction in the potentiation of ACh release induced by the phorbol ester PMA.. Experimental description: Diaphragm muscles of young adult male Sprague-Dawley rats (30-40 days; Criffa, Barcelona, Spain) were used to perform stimulation experiments, Western blotting and electrophysiological experiments.

Annotated activities:
1. activity of Prkce [electrophysiology assay, pharmacological assay: PMID 26625935]
   part of: presynaptic modulation of chemical synaptic transmission (occurs in neuromuscular junction) [PMID 26625935]

Gene products: Prkce